Schematic representation of Transforming growth factor-beta (TGFB) superfamily signaling pathway
Transforming Growth Factor-β Signaling Pathway in Colorectal Cancer and Its Tumor Microenvironment. Yoshiro Itatani, et al. Int J Mol Sci. 2019 Dec;20(23):5822. PMC6929101, F1

Schematic representation of Transforming growth factor-beta (TGF-β) superfamily signaling pathway.

Text mining of the figure suggests these Homo sapiens genes: SMAD4, SMAD2, SMAD3, SMAD5, SMAD1, RHO
